Regulon: OPI1 regulon
Species: Candida albicans SC5314
Database: YEASTRACT+
Systematic name: C2_02250C_A
Product: transcriptional regulator
Targets: 1 genes: 0 with DNA binding evidence, 1 with expression evidence, 0 with both
Sign: positive means that the factor raises the gene's expression

RT-PCR - wt vs TF mutant (indirect evidence; PMID 25602740). Strain SC5314. Condition: BSA. Genes positively regulated (1):
SAP2
